Pathway: tricarboxylic acid cycle
Organism: Prochlorococcus marinus (strain MIT 9301)

Class: Carbohydrate metabolism

Sub-pathway: oxaloacetate from (S)-malate (quinone route)
Step 1 of 1: Probable malate:quinone oxidoreductase, gene mqo (P9301_04391), UniProt A3PBD7, EC 1.1.5.4
  (S)-malate + a quinone = a quinol + oxaloacetate [RHEA:46012]
  Cofactors: FAD
  Evidence for the pathway: by sequence model
